A KEGG ortholog group

[Pathways]
- Two-component system (map02020)

This ortholog is two-component system, OmpR family, sensor histidine kinase HprS.
KEGG ortholog K29146
Symbol: hprS
EC: 2.7.13.3

[Genes in model organisms]
- Escherichia coli K-12 MG1655: hprS
